Vps54 mouse PMID:24349357
GO-CAM causal activity model. Organism: Mus musculus.
Gene products: Vps54

Activities:
1. activity of Vps54 [mutant phenotype: PMID 24349357]
   occurs in: interneuron [PMID 24349357]
   part of: homeostasis of number of cells within a tissue [PMID 24349357]
2. activity of Vps54 [mutant phenotype: PMID 24349357]
   occurs in: hippocampus [PMID 24349357]
   part of: positive regulation of membrane potential [PMID 24349357]
3. activity of Vps54 [mutant phenotype: PMID 24349357]
   part of: neuromuscular synaptic transmission [PMID 24349357]